Type: protein
Organism: Homo sapiens

Curated causal relations that act on it:
- RACK1 (Small ribosomal subunit protein RACK1) up-regulates the activity of [this protein] by binding.
  Evidence (PMID 20573744; Homo sapiens, T-REx 293 cell): Here we show that [this protein] is a cytoplasmic protein that co-sediments with polysomes and accumulates upon stress induction in stress granules. Biochemical studies further show that the protein interacts with two key factors of the translational machinery, namely, the cytoplasmic poly(A) binding protein (PABPC1) and the receptor for activated C Kinase (RACK1). The biochemical and functional data of [this protein] presented in this study suggest a possible mode of action of [this protein] in translation. Assuming that [this protein] interacts with mRNA-associated PABPC1 and RACK1 simultaneously, it may form a bridge between the 3′ end of mRNAs and the initiating ribosome. This process would lead to mRNA circularization, possibly in an analogous way as it has been described for PABPC1 and eIF4G, the scaffold protein of the cap-binding complex.

Regulated entity: LARP4B
Identifier: Q92615
Protein name: La-related protein 4B